Text mining of the figure suggests these Homo sapiens genes: IRS4, IRS1, AKT2, PIK3CB, GRB10, AKT3, AKT1, MTOR, IRS2, RPTOR, PIK3R5, PIK3R4, RICTOR, EIF4EBP1, MLST8, PIK3CA, EIF4E, PIK3R6, RPS6KB1, PIK3CD, PIK3R3, MAPKAP1, PIK3CG

Caption: (A) Many negative feedback loops in mTOR signaling. When mTORC1 is active, Akt activation is attenuated by inhibition of the RTK-PI3K signaling pathway through multiple mechanisms including inhibitory phosphorylation events on IRS by mTORC1 or S6K1 and Rictor by S6K1, and stimulation of inhibitory adaptor protein Grb10 by mTORC1. (B) Rapamycin relieves negative feedback loops and promotes activation of PI3K signaling. The inhibition of mTORC1 by rapamycin reduces the mTORC1-driven negative feedback effects, and thus activates the PI3K-Akt pathway and promotes cell survival. Additionally, partial inhibition of mTORC1 substrates by rapamycin such as 4E-BP1 may also contribute to cell survival.
Paper: Rapamycin: one drug, many effects. Jing Li, et al. Cell Metab. ;19(3):373-379. PMC3972801, Figure 3
Pathway figure: Many negative feedback loops in mTOR signaling
